Regulated entity: HMGCS1
Type: protein
Organism: Homo sapiens
Identifier: Q01581
Protein name: Hydroxymethylglutaryl-CoA synthase, cytoplasmic

Curated causal relations that act on it:
- P4HA1 (Prolyl 4-hydroxylase subunit alpha-1) increases the expression of HMGCS1 by transcriptional regulation.
  Evidence (PMID 36702290; Homo sapiens, nasopharyngeal carcinoma cell): In this study, we found that the prolyl 4-hydroxylase (P4H) subunit P4HA1 protects NPC cells from erastin-induced ferroptosis by activating HMGCS1, a key enzyme in the mevalonate pathway. Our results show that HMGCS1 and HMGCR are regulated by P4HA subunits at the transcriptional level (Fig. S4).